Pathway figure: Smad Dependent TGFB and BMP Signaling Pathway in Bone Remodeling and Therapies
Paper: The Smad Dependent TGF-β and BMP Signaling Pathway in Bone Remodeling and Therapies. Ming-Li Zou, et al. Front Mol Biosci. 2021;8:593310. PMC8131681, F2
Candidate Homo sapiens genes, from OCR of the figure and alias matching: TRAF6, TRAF3, SMAD2, TAB1, NFATC1, SMAD3

Caption: TGF-β/Smad signaling during osteoclast differentiation. The activation of Smad 2/3 by TGF-β, and Smad 2/3 binds directly to TRAF6-TAB1-TAK1 to form a complex that can promote RANKL-induced osteoclast differentiation.
